A compound

Properties:
Formula: C20H27ClO3
Exact mass: 350.1649
Mol weight: 350.88

Name of this compound: 9-Chloro-17beta-hydroxy-17-methylandrost-4-ene-3,11-dione
KEGG compound C15407

Cross-references:
PubChem: 17396404
NIKKAJI: J2.794.381K
